Isosorbide Dinitrate
Mus musculus, Comparative Toxicogenomics Database, MeSH D007548

Effects on cell and tissue processes:
- [Isosorbide Dinitrate results in increased abundance of Nitric Oxide] which results in decreased apoptotic DNA fragmentation, in Spleen, B-Lymphocytes, Cells, Cultured (PMID 7706495)
- [Isosorbide Dinitrate results in increased abundance of Nitric Oxide] which results in decreased apoptotic process, in Spleen, B-Lymphocytes, Cells, Cultured (PMID 7706495)
